glucosinolate biosynthesis from homomethionine (MetaCyc pathway; reactions matched in BKMS-react)

-  (EC 2.8.2); aliphatic desulfoglucosinolate sulfotransferase (EC 2.8.2.38) [Arabidopsis thaliana SOT17, SOT18]: 3'-phosphoadenylyl sulfate + desulfo-3-methylthiopropyl glucosinolate = adenosine-3',5'-bisphosphate + 3-methylthiopropyl glucosinolate
   note: natural substrates
   ids: KEGG R08669; MetaCyc RXN-2209; BRENDA BS407933,BS458961
- aliphatic glucosinolate S-oxygenase (EC 1.14.13.237) [Arabidopsis thaliana FMOGS-OX1, FMOGS-OX2, FMOGS-OX3, FMOGS-OX4, FMOGS-OX5]: 3-methylthiopropyl-glucosinolate + NADPH + H+ + O2 = 3-methylsulfinylpropyl-glucosinolate + NADP+ + H2O
   note: This reaction is unbalanced. It is a proposed reaction in |CITS: [Grubb03]|.; natural substrates
   ids: MetaCyc RXN-2221; BRENDA BS440874
- N-hydroxythioamide S-beta-glucosyltransferase (EC 2.4.1.195) [Arabidopsis thaliana UGT74B1]: 4-Methylthiobutylthiohydroximate + UDP-glucose <=> 3-Methylthiopropyl-desulfoglucosinolate + UDP
   note: natural substrates
   ids: KEGG R08668; MetaCyc RXN-2208
-  (EC 4.4.1); cysteine-S-conjugate beta-lyase (EC 4.4.1.13) [Homo sapiens KYAT1, KYAT3; Mus musculus Kyat1, Kyat3; Saccharomyces cerevisiae S288C IRC7, STR3; Escherichia coli K-12 malY, metC; Arabidopsis thaliana At3g57050; Bacillus subtilis subsp. subtilis str. 168 patB, metC]: S-(4-Methylthiobutylthiohydroximoyl)-L-cysteine + H2O <=> 4-Methylthiobutylthiohydroximate + Pyruvate + Ammonia
   note: natural substrates
   ids: KEGG R08667; MetaCyc RXN-8052
- no enzyme assigned: (E)-4-(methylsulfanyl)butanal oxime + dioxygen + reduced [NADPH-hemoprotein reductase] = 1-(methylsulfanyl)-4-aci-nitrobutane + H2O + oxidized [NADPH-hemoprotein reductase]
   note: natural substrates, generic, protein
   ids: MetaCyc RXN-11414
- homomethionine N-monooxygenase (EC 1.14.14.42) [Arabidopsis thaliana CYP79F1, CYP79F2]: L-homomethionine + dioxygen + reduced [NADPH-hemoprotein reductase] = (E)-4-(methylsulfanyl)butanal oxime + CO2 + H2O + oxidized [NADPH-hemoprotein reductase]
   note: natural substrates, generic, protein
   ids: MetaCyc RXN-2206
-  (EC 1.14.11.M8): glucoiberin + dioxygen = H+ + sinigrin + methanesulfonate
   note: The |FRAME:CPD-3746| product of this reaction is hypothetical. It is based on a general description of the reaction provided in |CITS: [11251105]|.; natural substrates
   ids: MetaCyc RXN-2222
-  (EC 1.14.11.M9): glucoiberin + dioxygen + H2O = 3-hydroxypropyl-glucosinolate + methanesulfonate + H+
   note: This reaction is unbalanced. It is proposed in |CITS: [11251105]|.; natural substrates
   ids: MetaCyc RXN-2223
- no enzyme assigned: 1-(methylsulfanyl)-4-aci-nitrobutane + glutathione = (Z)-1-(glutathion-S-yl)-N-hydroxy-omega-(methylsulfanyl)butan-1-imine + H2O
   note: natural substrates
   ids: MetaCyc RXN-11422
- no enzyme assigned: 3-hydroxypropyl-glucosinolate + sinapoyl-CoA = 3-sinapoyloxypropylglucosinolate + coenzyme A
   note: natural substrates
   ids: MetaCyc RXN-11445
- no enzyme assigned: 3-hydroxypropyl-glucosinolate + benzoyl-CoA = glucomalcommin + coenzyme A
   note: natural substrates
   ids: MetaCyc RXN-2224
- glucosinolate gamma-glutamyl hydrolase (EC 3.4.19.16) [Arabidopsis thaliana GGP1, GGP2, GGP3]: (Z)-1-(glutathion-S-yl)-N-hydroxy-omega-(methylsulfanyl)butan-1-imine + H2O = (Z)-1-(L-cysteinylglycin-S-yl)-N-hydroxy-omega-(methylsulfanyl)butan-1-imine + L-glutamate
   note: natural substrates
   ids: MetaCyc RXN-11430
-  (EC 4.4.1.M2): (Z)-1-(L-cysteinylglycin-S-yl)-N-hydroxy-omega-(methylsulfanyl)butan-1-imine + H2O = (Z)-omega-(methylsulfanyl)butyl-thiohydroximate + L-seryl-glycine
   note: hypothetical reaction involving a C-S lyase. Co-product was not defined.; natural substrates
   ids: MetaCyc RXN-11438
- cysteinylglycine-S-conjugate dipeptidase (EC 3.4.13.23) [Homo sapiens LAP3; Mus musculus Lap3]: (Z)-1-(L-cysteinylglycin-S-yl)-N-hydroxy-omega-(methylsulfanyl)butan-1-imine + H2O = (Z)-1-(L-cystein-S-yl)-N-hydroxy-omega-(methylsulfanyl)butan-1-imine + glycine
   note: natural substrates
   ids: MetaCyc RXN-19589
Gene names in square brackets are Swiss-Prot proteins with that EC number.